Ehrlich pathway in Saccharomyces cerevisiae (strain ATCC 204508 / S288c) (Baker's yeast)

Class: Amino-acid degradation

Member: Transaminated amino acid decarboxylase, gene ARO10 (YDR380W), UniProt Q06408, EC 4.1.1.-, 4.1.1.43, 4.1.1.72, 4.1.1.74, 4.1.1.80
  4-methyl-2-oxopentanoate + H(+) = 3-methylbutanal + CO2 [RHEA:54360] PMID:12499363
  (S)-3-methyl-2-oxopentanoate + H(+) = 2-methylbutanal + CO2 [RHEA:21108] PMID:10753893
  indole-3-pyruvate + H(+) = indole-3-acetaldehyde + CO2 [RHEA:18017] PMID:12499363, PMID:21501384
  3-phenylpyruvate + H(+) = 2-phenylacetaldehyde + CO2 [RHEA:14185] PMID:12499363, PMID:21501384
  4-methylsulfanyl-2-oxobutanoate + H(+) = 3-methylsulfanylpropanal + CO2 [RHEA:55076] PMID:15933030, PMID:21501384
  3-(4-hydroxyphenyl)pyruvate + H(+) = (4-hydroxyphenyl)acetaldehyde + CO2 [RHEA:18697] PMID:21501384
  Cofactors: Mg(2+), thiamine diphosphate
  Location: Cytoplasm
Member: Pyruvate decarboxylase isozyme 1, gene PDC1 (YLR044C), UniProt P06169, EC 4.1.1.-, 4.1.1.43, 4.1.1.72, 4.1.1.74
  pyruvate + H(+) = acetaldehyde + CO2 [RHEA:45484] PMID:4687392
  3-methyl-2-oxobutanoate + H(+) = 2-methylpropanal + CO2 [RHEA:54356] PMID:9748245
  (S)-3-methyl-2-oxopentanoate + H(+) = 2-methylbutanal + CO2 [RHEA:21108] PMID:10753893
  indole-3-pyruvate + H(+) = indole-3-acetaldehyde + CO2 [RHEA:18017] PMID:12499363
  3-phenylpyruvate + H(+) = 2-phenylacetaldehyde + CO2 [RHEA:14185] PMID:12499363
  2-oxobutanoate + H(+) = propanal + CO2 [RHEA:55072] PMID:22904058
  2-oxopentanoate + H(+) = butanal + CO2 [RHEA:50312] PMID:22904058, PMID:23642236
  2 acetaldehyde = acetoin [RHEA:54364] PMID:11141278, PMID:6383467
  acetaldehyde + pyruvate + H(+) = acetoin + CO2 [RHEA:54368] PMID:11141278, PMID:6383467
  Cofactors: Mg(2+), thiamine diphosphate
  Regulation: Allosterically activated by its substrate, pyruvate.
  Location: Cytoplasm. Nucleus
  Function: Major of three pyruvate decarboxylases (PDC1, PDC5, PDC6) implicated in the non-oxidative conversion of pyruvate to acetaldehyde and carbon dioxide during alcoholic fermentation. Most of the produced acetaldehyde is subsequently reduced to ethanol, but some is required for cytosolic acetyl-CoA production for biosynthetic pathways. The enzyme is also one of five 2-oxo acid decarboxylases (PDC1, PDC5, PDC6, ARO10, and THI3) able to decarboxylate more complex 2-oxo acids (alpha-ketoacids) than pyruvate, which seem mainly involved in amino acid catabolism. Here the enzyme catalyzes the decarboxylation of amino acids, which, in a first step, have been transaminated to the corresponding 2-oxo acids. In a third step, the resulting aldehydes are reduced to alcohols, collectively referred to as fusel oils or alcohols. Its preferred substrates are the transaminated amino acids derived from threonine (2-oxobutanoate), norvaline (2-oxopentanoate), valine (3-methyl-2-oxobutanoate, also alpha-keto-isovalerate), isoleucine ((3S)-3-methyl-2-oxopentanoate, also alpha-keto-beta-methylvalerate), phenylalanine (phenylpyruvate), and tryptophan (3-(indol-3-yl)pyruvate), whereas transaminated leucine is no substrate. In a side-reaction the carbanionic intermediate (or active aldehyde) generated by decarboxylation or by activation of an aldehyde can react with an aldehyde via condensation (or carboligation) yielding a 2-hydroxy ketone, collectively called acyloins.
Member: Pyruvate decarboxylase isozyme 2, gene PDC5 (YLR134W), UniProt P16467, EC 4.1.1.-, 4.1.1.43, 4.1.1.72, 4.1.1.74
  pyruvate + H(+) = acetaldehyde + CO2 [RHEA:45484] PMID:2185016
  3-methyl-2-oxobutanoate + H(+) = 2-methylpropanal + CO2 [RHEA:54356] PMID:9748245
  (S)-3-methyl-2-oxopentanoate + H(+) = 2-methylbutanal + CO2 [RHEA:21108] PMID:10753893
  indole-3-pyruvate + H(+) = indole-3-acetaldehyde + CO2 [RHEA:18017] PMID:12499363
  3-phenylpyruvate + H(+) = 2-phenylacetaldehyde + CO2 [RHEA:14185] PMID:12499363
  2-oxobutanoate + H(+) = propanal + CO2 [RHEA:55072] PMID:22904058
  2-oxopentanoate + H(+) = butanal + CO2 [RHEA:50312] PMID:22904058, PMID:23642236
  2 acetaldehyde = acetoin [RHEA:54364] PMID:11141278, PMID:6383467
  acetaldehyde + pyruvate + H(+) = acetoin + CO2 [RHEA:54368] PMID:11141278, PMID:6383467
  Cofactors: Mg(2+), thiamine diphosphate
  Regulation: Allosterically activated by its substrate, pyruvate.
  Location: Cytoplasm. Nucleus
Member: Pyruvate decarboxylase isozyme 3, gene PDC6 (YGR087C), UniProt P26263, EC 4.1.1.-, 4.1.1.43, 4.1.1.72, 4.1.1.74
  pyruvate + H(+) = acetaldehyde + CO2 [RHEA:45484] PMID:1744053
  3-methyl-2-oxobutanoate + H(+) = 2-methylpropanal + CO2 [RHEA:54356] PMID:9748245
  (S)-3-methyl-2-oxopentanoate + H(+) = 2-methylbutanal + CO2 [RHEA:21108] PMID:10753893
  indole-3-pyruvate + H(+) = indole-3-acetaldehyde + CO2 [RHEA:18017] PMID:12499363
  3-phenylpyruvate + H(+) = 2-phenylacetaldehyde + CO2 [RHEA:14185] PMID:12499363
  2-oxobutanoate + H(+) = propanal + CO2 [RHEA:55072] PMID:22904058
  2-oxopentanoate + H(+) = butanal + CO2 [RHEA:50312] PMID:22904058, PMID:23642236
  2 acetaldehyde = acetoin [RHEA:54364] PMID:11141278, PMID:6383467
  acetaldehyde + pyruvate + H(+) = acetoin + CO2 [RHEA:54368] PMID:11141278, PMID:6383467
  Cofactors: Mg(2+), thiamine diphosphate
  Location: Cytoplasm
  Function: Minor of three pyruvate decarboxylases (PDC1, PDC5, PDC6) implicated in the non-oxidative conversion of pyruvate to acetaldehyde and carbon dioxide during alcoholic fermentation. Most of the produced acetaldehyde is subsequently reduced to ethanol, but some is required for cytosolic acetyl-CoA production for biosynthetic pathways. The enzyme is also one of five 2-oxo acid decarboxylases (PDC1, PDC5, PDC6, ARO10, and THI3) able to decarboxylate more complex 2-oxo acids (alpha-keto-acids) than pyruvate, which seem mainly involved in amino acid catabolism. Here the enzyme catalyzes the decarboxylation of amino acids, which, in a first step, have been transaminated to the corresponding 2-oxo acids. In a third step, the resulting aldehydes are reduced to alcohols, collectively referred to as fusel oils or alcohols. Its preferred substrates are the transaminated amino acids derived from threonine (2-oxobutanoate), norvaline (2-oxopentanoate), valine (3-methyl-2-oxobutanoate, also alpha-keto-isovalerate), isoleucine ((3S)-3-methyl-2-oxopentanoate, also alpha-keto-beta-methylvalerate), phenylalanine (phenylpyruvate), and tryptophan (3-(indol-3-yl)pyruvate), whereas transaminated leucine is no substrate. In a side-reaction the carbanionic intermediate (or active aldehyde) generated by decarboxylation or by activation of an aldehyde can react with an aldehyde via condensation (or carboligation) yielding a 2-hydroxy ketone, collectively called acyloins. The expression level of this protein in the presence of fermentable carbon sources is so low that it cannot compensate for the other two pyruvate decarboxylases to sustain fermentation.
Member: Thiamine metabolism regulatory protein THI3, gene THI3 (YDL080C), UniProt Q07471, EC 4.1.1.72
  4-methyl-2-oxopentanoate + H(+) = 3-methylbutanal + CO2 [RHEA:54360] PMID:9341119
  (S)-3-methyl-2-oxopentanoate + H(+) = 2-methylbutanal + CO2 [RHEA:21108] PMID:10753893
  Cofactors: Mg(2+), thiamine diphosphate
  Location: Nucleus
